MNXR181374: alcohol dehydrogenase [NAD(P)+]

Reaction: NADH + decanal = (4S)-perillyl alcohol + NAD(+)
Not balanced or not checked.
Compounds:
- NADH (MNXM10; chebi:57945), C21H27N7O14P2, charge -2, SMILES NC(=O)C1=CN([C@@H]2O[C@H](COP(=O)([O-])OP(=O)([O-])OC[C@H]3O[C@@H](N4C=NC5=C4N=CN=C5N)[C@H](O)[C@@H]3O)[C@@H](O)[C@H]2O)C=CC1
- decanal (MNXM7260; chebi:31457), C10H20O, charge 0, SMILES CCCCCCCCCC=O
- (4S)-perillyl alcohol (MNXM731537; chebi:10782), C10H16O, charge 0, SMILES C=C(C)[C@@H]1CC=C(CO)CC1
- NAD(+) (MNXM8; chebi:57540), C21H26N7O14P2, charge -1, SMILES NC(=O)C1=CC=C[N+]([C@@H]2O[C@H](COP(=O)([O-])OP(=O)([O-])OC[C@H]3O[C@@H](N4C=NC5=C4N=CN=C5N)[C@H](O)[C@@H]3O)[C@@H](O)[C@H]2O)=C1
EC numbers: 1.1.1.71 (alcohol dehydrogenase [NAD(P)(+)])

The same reaction in each source database:
- ModelSEED rxn36039 (alcohol dehydrogenase [NAD(P)+]; ALCOHOL-DEHYDROGENASE-NADP+-RXN.c.metaexp.CPD-261_CPD-8490_NAD_NADH; alcohol dehydrogenase [NAD(P)]; alcohol:NAD(P)+ oxidoreductase; aldehyde reductase (NADPH/NADH); retinal reductase): NAD + 5 H+ + Perillyl alcohol = NADH + Decanal
